hsa-miR-659-5p
Homo sapiens, miRTarBase

Content: experimentally tested microRNA to target interactions; genes are those of the organism named

Weak evidence from HITS-CLIP, PMID 19536157 (2):
TM4SF18, INF2

Weak evidence from HITS-CLIP, PMID 23313552 (2):
PTBP1, WNT3

Weak evidence from HITS-CLIP, PMID 23824327 (6):
PYCR3 CYLD SLC22A6 AQR AKIRIN1 SAMD12

Weak evidence from HITS-CLIP, PMID 24906430 (1):
UBN2

Weak evidence from PAR-CLIP, PMID 20371350 (3):
- NAP1L4 (nucleosome assembly protein 1 like 4)
- RCC2 (regulator of chromosome condensation 2)
- SURF6 (surfeit 6)

Weak evidence from PAR-CLIP, PMID 21572407 (1):
MAT2A

Weak evidence from PAR-CLIP, PMID 22012620 (5):
CYP20A1 PDZD8 PPP6R1 RPL28 SPA17

Weak evidence from PAR-CLIP, PMID 23592263 (4):
BUB3, H2AC12, IGF1R, TMEM239

Weak evidence from PAR-CLIP, PMID 26701625 (2):
- LINC01556 (long independently transcribed non-coding RNA 1556)
- WDR45B (WD repeat domain 45B)
